Tretinoin (part 3 of 15)
Homo sapiens, Comparative Toxicogenomics Database, MeSH D014212

- ACTG2, AKAP1, ALDOC, ANGPTL4, APLP2, ARHGAP9, ARPC1B, ATP6V0D1, BHLHE40, BST2, CASP1, CASP7, CAV2, CCL2, CD44, CD70, CDKN2D, CEBPZ, CGREF1, COTL1, CXXC5, CYFIP2, DEFA3, DEFA4, EIF4G1, EPAS1, FCGR2B, FERMT3, FTL, GALM, GLUL, GM2A, HBEGF, HLA-B, HNRNPDL, HPCAL1, ICAM1, ID2, IFI30, IFI6, IFIT1, IRF7, ITPR2, IVNS1ABP, KLF9, LAPTM5, LDLR, LGALS3BP, LRPAP1, MADD, MPDU1, MRNIP, NDRG1, PADI2, PDE4DIP, PFKFB3, PKM, PLSCR1, PRPF18, PRPF8, PSMB8, RASGRP2, RCSD1, SH3BGRL3, SIRPA, SLC29A1, SLC44A1, SQSTM1, SYTL1, TKT, TTLL7, VAV1, WSB1 (PMID 15894607)
- ANAPC5, ARHGDIB, ARPC3, B2M, BCCIP, CAPN10, CCL3, CD9, CNPY2, COX7A2, CSTA, CYP4F3, DGKZ, DHPS, DYSF, E2F1, E2F4, EHD1, EIF1B, G0S2, GNAT1, GTF3A, HIC1, HMGN3, HOXA10, IMPDH2, ISG15, LTB4R, MAPKAPK2, MAZ, MIF, MNDA, MTPN, MYL6, NAMPT, NCOA3, OR51B4, PFN1, POLR3K, PRAM1, PRTN3, PSMA7, PSMB2, PSMD7, QARS1, RAB11B, RAC2, RBBP4, RETN, RTL3, SDHB, SEC61B, SELENOW, SLC25A37, SLC75A1, SMARCA2, SPI1, SRSF6, SUOX, TMSB10, TUBA4B, UBE2L6, UBE2M, UBL5, ZMYND19 (PMID 17218384)
- ADD3, ADM, AIP, ARHGEF2, ATP6V1A, BLMH, BRCA1, CA6, CD1D, CDK16, CNPY3, CSF3R, DDIT4, DENND3, DRAP1, EIF2S3, EMP3, ERGIC3, FABP4, FCER2, FCGRT, GET3, GGT2P, GNS, H1-10, HLA-F, HLA-J, ID1, ITGA6, ITM2B, LILRB3, MAX, MRPL28, MYBPH, NR1H3, OAS1, OGDH, OGFR, PALLD, PLD3, PLIN2, PLPBP, PLTP, PNRC1, PPP5C, RAB8A, RELA, RRBP1, SDS, SLC25A1, SLC2A3, SMARCD2, SNTB1, STXBP2, TK1, TLE5, TP53, TPSAB1, TSC22D3, VAT1 (PMID 16054129)
- CDKN2A, CDKN2B, CITED2, COL4A5, COL4A6, DAB2, FN1, GATA2, HOXB5, HOXB8, HOXB9, HSPG2, KDELR3, LAMA1, LAMA5, LAMB1, LAMC1, LAMC2, MDK, MSX1, MSX2, NAGLU, NID1, P4HA2, PLOD2, SOX7, TFAP2A, TINAGL1 (PMID 17138961)
- ANXA1, ANXA5, APOD, DUSP10, EMP1, FAM3C, G6PD, GDF15, IGF1, IGFBP3, ITGA4, KRT15, KRT19, KRT7, LAMC3, LCN2, NEDD9, PIR, PLAT, RPS13, S100A7, SERPINA3, SOCS2, SOCS3, TACSTD2, TGFB1I1, TMSB4X (PMID 15982314)
- AGO1, BIRC2, CDKN2C, COL9A2, DEFA1, GAS7, GSTP1, HDAC1, IFITM1, LAMP2, MYH9, NMI, RCBTB2, REL, RIGI, STAT1, STK10, TNFSF10, WAS, WIPF1 (PMID 16140955)
- ASL, ATP7A, CNN2, CRABP1, DCX, DUSP6, EGR1, FLNB, IL13RA2, ITGA1, MLLT11, RBP1, RET, RGS16, SMAD3, TP53I3, TRIB2, TSPAN8 (PMID 16012519)
- BTG1, CD3G, CXCL8, EEF1A1, ENOSF1, EVI2B, LSP1, LYN, NBPF10, NINJ1, OMG, P2RY2, PMAIP1, PSAP, SDCBP, TYROBP (PMID 12875902)
- APBA3, BCL3, CDK5R1, CSRP3, DLG3, DNM1, DYNLL1, FABP7, FOS, GCHFR, ITGB1BP1, JUND, PTK2, SLIT1, TNXA (PMID 17045167)
- COL1A1, COL4A2, FOXA1, GATA6, KRT18, KRT2, KRT8, MEIS1, MEIS2, MEOX1, MUC5AC, OLR1, RARRES1 (PMID 17034753)
- GFAP, MAP2, MAPT, MIR10A, MIR10B, MIR132, MIRLET7B, MIRLET7C, MIRLET7D, MIRLET7E, MIRLET7G, SYP, TUBB3 (PMID 23903816)
- ACTL6B, DTX1, HES1, KDM5A, KDM5B, NOTCH2, NR2F1, SMARCC1 (PMID 22906706)
- CYP26B1, FOXC1, NBL1, NQO1, PELO, PLK2, PRKCH, TNS3 (PMID 17431108)
- CCL1, CCL20, CCL22, CCL24, CCL7, CCR2, CCR3 (PMID 19828696)
- MIR143, MIR15B, MIR210, MIR30C1, MIR339, MIR342, MIR373 (PMID 18941112)
- ALOX5, ELF4, FYB1, PTGS1, PTPRC, TIMP2 (PMID 16129123)
- APOE, BIK, EN1, HAND2, MEST, TPM2 (PMID 34742744)
- HOXA1, HOXA2, HOXA3, HOXA4, HOXA6, HOXA7 (PMID 17185360)
- ACTA2, CNN1, DES, MYH11, TAGLN (PMID 17069765)
- BMP2, BMP4, BMP6, BMP7, GDF11 (PMID 17196394)
- GATA3, IL13, IL5, MAF, STAT6 (PMID 17118196)
- KCNJ3, KCNN3, MYL7, NPPA, SLN (PMID 30416051)
- ATG3, ATG4D, ATG5, MAP1LC3B (PMID 29743969)
- ATOH1, NES, NEUROD1, NEUROG1 (PMID 18599177)
- B4GALT5, CHST15, ST3GAL3, ST6GALNAC5 (PMID 18052213)
- BAX, CD14, IL1B, WT1 (PMID 14646600)
- LIMA1, TGFBI, TRIM31, UBD (PMID 16951191)
- BCL2A1, CD52, SUMO1 (PMID 10673743)
- CDKN1A, CEBPE, IFIT3 (PMID 12130515)
- CLMN, EFNB2, NAV2 (PMID 16688769)
- CREBBP, EP300, KAT2B (PMID 28053092)
- CRNN, S100A6, SPRR3 (PMID 25240866)
- CYP11A1, CYP17A1, STAR (PMID 16621909)
- DRD2, SCN2A, ZMYND8 (PMID 26655721)
- NEUROG2, OLIG3, PAX6 (PMID 31711903)
- ADAM9, PSEN1 (PMID 19476501)
- AHR, SOX9 (PMID 16480812)
- AREG, EREG (PMID 16470170)
- CCNT1, CDK9 (PMID 15753651)
- CGB3, CYP19A1 (PMID 15941851)
- CYP1A2, CYP2U1 (PMID 16985168)
- CYP26A1, MUC2 (PMID 10953040)
- CYP2A13, CYP2A6 (PMID 21376804)
- FGF19, NR0B2 (PMID 21274875)
- GCLC, GCLM (PMID 38040126)
- GJB1, GJB2 (PMID 16029656)
- HGF, NTRK2 (PMID 16051641)
- IL10, IL4 (PMID 15189689)
- ITGAX, MXD1 (PMID 15770638)
- MIR107, MIR16-1 (PMID 22967415)
- NCAM1, TH (PMID 25614230)
- PXN, SP7 (PMID 24819975)
- RARB, RARG (PMID 10866818)
- RXRB, RXRG (PMID 20507312)
- TG, TPO (PMID 17679169)
- TIA1, TNFRSF1A (PMID 16166294)
- ABCB1 (PMID 16223781)
- ABCC6 (PMID 17045963)
- ABCG2 (PMID 20562004)
- ADAM10 (PMID 15972296)
- APOA2 (PMID 8668150)
- AQP9 (PMID 16968895)
- ARL6IP5 (PMID 16468075)
- BACE1 (PMID 16279945)
- CCND2 (PMID 16024653)
- CCND3 (PMID 16920920)
- CDKN1B (PMID 17349212)
- CETP (PMID 25914138)
- CHAT (PMID 38070836)
- CIITA (PMID 17229644)
- CLIP1 (PMID 16574066)
- CRABP2 (PMID 11214822)
- CXCL12 (PMID 17656649)
- CXCL16 (PMID 16142401)
- CXCR1 (PMID 16322068)
- CYP1B1 (PMID 12870655)
- CYP26C1 (PMID 14532297)
- CYP2C19 (PMID 15629189)
- CYP2S1 (PMID 12711469)
- DDIT3 (PMID 16322758)
- DHRS9 (PMID 11304534)
- EIF4G2 (PMID 18491231)
- FAS (PMID 16712844)
- FOLR2 (PMID 16740727)
- GADD45A (PMID 15699255)
- GAP43 (PMID 11027660)
- GPX2 (PMID 10498757)
- GSR (PMID 17169568)
- HAS2 (PMID 17307735)
- HMOX1 (PMID 16882163)
- HOXA9 (PMID 22541086)
- ID3 (PMID 16494909)
- JUN (PMID 30709899)
- KDR (PMID 17170094)
- KPNA1 (PMID 18614847)
- KRT10 (PMID 9716179)
- MET (PMID 15914280)
- MIR223 (PMID 16325577)
- MMP21 (PMID 16984259)
- MUC4 (PMID 16007204)
- NKX3-1 (PMID 16817226)
- NOS2 (PMID 17306764)
- NPHS1 (PMID 30184259)
- NR1I3 (PMID 20211151)
- NRL (PMID 16854989)
- OAS2 (PMID 16636311)
- OCLN (PMID 16982755)
- OPRM1 (PMID 23608241)
- PDCD4 (PMID 17259349)
- PDK4 (PMID 16757381)
- PIK3CB (PMID 16043647)
- PREP (PMID 21487212)
- PRUNE2 (PMID 16288218)
- PTGS2 (PMID 16894348)
- RARA (PMID 14592536)
- RB1 (PMID 15194426)
- RBP2 (PMID 17023940)
- RXFP2 (PMID 16010410)
- RXRA (PMID 16517099)
- SCD (PMID 11397803)
- SCT (PMID 16888198)
- SEMA3B (PMID 17452250)
- SERPINF1 (PMID 15051476)
- SLC5A5 (PMID 16234306)
- SOX3 (PMID 17005281)
- ST8SIA3 (PMID 17069899)
- STC2 (PMID 18492817)
- STRA8 (PMID 21674038)
- TGFB2 (PMID 15955085)
- TGM2 (PMID 10910994)
- THBD (PMID 10803529)
- THRB (PMID 36805303)
- TRIB3 (PMID 32929351)
- UBE2L1 (PMID 30076181)
- USP18 (PMID 20935222)
- VEGFA (PMID 16386082)
- XAF1 (PMID 16530516)

Tretinoin results in increased expression of protein:
- ARMCX3, CLIC4, CSTB, DDR2, EPB41L1, FBXW7, FLNB, ITPR2, NIBAN1, PI4K2A, SLC30A1, SLC38A1, SLFN5, TANC1, TFRC (PMID 30093655)
- CCL1, CCL20, CCL22, CCL24, CCL4, CCL7 (PMID 19828696)
- EEF1A1, HNRNPH1, HNRNPH2, MCM6, MYO5A, SFPQ (PMID 17098229)
- AIMP1, ELF3, IFIT3, RBL2, TOP2A (PMID 15059897)
- CCL2, CXCL8, IL13, IL4, IL5 (PMID 17118196)
- CCR6, CD40, CD80, CD83, CD86 (PMID 15454112)
- DLST, DNASE1, KRT7, LMNB1, LRAT (PMID 15982314)
- ENO2, GCG, INS, MUC1, SST (PMID 16473924)
- AKAP9, ANK3, CSTF2, RYR3 (PMID 15894607)
- ALDOC, FUT4, SPI1, STAT1 (PMID 33167477)
- APLP1, APLP2, APP, NTRK2 (PMID 16150056)
- BAD, ESR1, KRT18, KRT8 (PMID 17387344)
- BCL2A1A, LY6E, RARB, TGM2 (PMID 11133770)
- MYL7, NPPA, NR2F2, PITX2 (PMID 30416051)
- ADAM9, BACE1, PSEN1 (PMID 19476501)
- BECN1, HES1, NOTCH1 (PMID 28130038)
- CDH2, CDK5, NEFM (PMID 16149052)
- CEBPE, ITGAX, MXD1 (PMID 15770638)
- GPX4, HMOX1, NFE2L2 (PMID 38040126)
- ICAM1, ITGAL, ITGB2 (PMID 18055984)
- ANGPT2, ESM1 (PMID 18922099)
- AREG, HBEGF (PMID 16470170)
- BCL2, BCL2L1 (PMID 10750663)
- CCND2, RXRG (PMID 20507312)
- CCNT1, CDK9 (PMID 15753651)
- CD33, MME (PMID 12627849)
- CDKN1A, TP53 (PMID 15254726)
- CEBPB, CXCL12 (PMID 17656649)
- CRABP1, GJA1 (PMID 16959971)
- DDIT3, HSPA5 (PMID 17031849)
- FOS, NR0B2 (PMID 30709899)
- IFNGR1, IRF1 (PMID 16085646)
- IVL, TGM1 (PMID 8396608)
- MAP2, TH (PMID 15464216)
- MAPT, ZMYND8 (PMID 26655721)
- NGFR, TRP73 (PMID 24190996)
- PLAT, SERPINF2 (PMID 11775254)
- PTGS1, PTGS2 (PMID 16894348)
- RBFOX3, SYT1 (PMID 31521693)
- SOD1, SOD2 (PMID 17169568)
- ABCG2 (PMID 20562004)
- ACTA2 (PMID 17053324)
- ADAM10 (PMID 16279945)
- AQP9 (PMID 16968895)
- ARL6IP5 (PMID 16430862)
- ATF6 (PMID 19960509)
- ATG5 (PMID 29743969)
- BAK1 (PMID 16778211)
- BAX (PMID 14592536)
- BTG2 (PMID 16782888)
- CASP3 (PMID 16109544)
- CCNA1 (PMID 16517207)
- CCND3 (PMID 16920920)
- CD14 (PMID 16766008)
- CD38 (PMID 16226872)
- CD4 (PMID 17361223)
- CD52 (PMID 12393392)
- CDH1 (PMID 23527294)
- CDKN1B (PMID 11595732)
- CDKN2D (PMID 16322758)
- CSF3R (PMID 12441127)
- CTNNB1 (PMID 17219422)
- CTSD (PMID 23864846)
- CYP1A1 (PMID 7756127)
- CYP4F3 (PMID 19029204)
- DAPK2 (PMID 28978663)
- DEFA3 (PMID 16019513)
- DIABLO (PMID 17701358)
- EEF1A2 (PMID 37051183)
- FAS (PMID 16957513)
- FCGR3A (PMID 7579340)
- FOLR2 (PMID 16740727)
- G0S2 (PMID 23546556)
- GALM (PMID 18052213)
- GAP43 (PMID 16849523)
- GFAP (PMID 17960384)
- GRIN1 (PMID 18280257)
- GRIN2B (PMID 17460065)
- H1-0 (PMID 16006241)
- HIF1A (PMID 19285840)
- HNRNPA2B1 (PMID 28886987)
- HOXA9 (PMID 22541086)
- HOXC4 (PMID 16019559)
- ID1 (PMID 16494909)
- IGF1R (PMID 37853848)
- IL2 (PMID 14978018)
- IL6 (PMID 7833269)
- ISG15 (PMID 16647867)
- ITGAM (PMID 11504768)
- JUNB (PMID 16052510)
- KAT2B (PMID 28053092)
- KRT10 (PMID 9716179)
- KRT19 (PMID 11214822)
- LCN2 (PMID 16671099)
- LCP2 (PMID 16439309)
- MCL1 (PMID 16572199)
- MET (PMID 15914280)
- MMP7 (PMID 17928719)
- MUC4 (PMID 16007204)
- MYH11 (PMID 17069765)
- NCAM1 (PMID 25614230)
- NCF1 (PMID 20615082)
- NEFL (PMID 26498558)
- NKX3-1 (PMID 16817226)
- NOS2 (PMID 17306764)
- NPPB (PMID 20098333)
- NRL (PMID 16854989)
- PDCD4 (PMID 17259349)
- PFN1 (PMID 17051635)
- PIK3CG (PMID 19176369)
- PML (PMID 12015078)
- PREP (PMID 21487212)
- PRKCD (PMID 21393419)
- PTHLH (PMID 8018908)
- RARA (PMID 15171703)
- RB1 (PMID 15194426)
- RET (PMID 17435603)
- RFX1 (PMID 19450544)
- RXRA (PMID 16636311)
- SERPINF1 (PMID 15051476)
- SLC2A5 (PMID 16960373)
- SLC5A5 (PMID 16439463)
- SOX3 (PMID 17005281)
- SP1 (PMID 26892147)
- SYT9 (PMID 26972010)
- TGFB2 (PMID 15955085)
- THBD (PMID 10803529)
- TNFRSF10C (PMID 16242776)
- TNFSF10 (PMID 11385504)
- TNNT1 (PMID 16283617)
- TRIM16 (PMID 16636064)
- TUBB3 (PMID 16646664)
- USP18 (PMID 20935222)
- VDR (PMID 7662588)
- VEGFA (PMID 16386082)
- WT1 (PMID 12644474)
- XRCC5 (PMID 20888851)

Tretinoin affects the expression of mRNA:
- ACP3, ADORA2A, AFP, AMN, APOA2, ATP4A, BMP4, CALCB, CBLIF, CDH2, CER1, CREG2, CXCL12, CXCR4, EMP2, EOMES, EPCAM, F2, FGF4, FGF8, FOXA1, FOXA2, FOXC1, FXYD3, FZD8, GATA4, GATA6, GFAP, GRIN1, GSC, HHEX, HNF1B, HNF4A, HOXB1, HOXB3, HPX, IAPP, IL17REL, IRX3, ISL1, KCNJ9, KDR, KIT, LHX1, LRRN4, MIR9-1HG, MIXL1, MNX1, NANOG, NAPSA, NEFH, NES, NKX3-1, NODAL, NOG, OMG, ONECUT1, OTX2, PAX6, PAX9, PNLIPRP1, POU3F1, POU5F1, PRDM14, PROX1, PRSS1, RAD51, RBP2, SATB1, SCGB3A2, SCTR, SDC4, SFTPD, SHISA2, SLC17A7, SLC26A7, SLC34A2, SLC45A3, SNAI1, SNAI2, SOX17, SOX2, SOX7, SP8, TBX6, TBXT, TGM4, TMPRSS2, TNNT2, TPO, TSHR, TSPAN7, TUBB3, UHRF1, WNT3, ZDHHC22 (PMID 31600526)
- ADORA3, AK4, ALDH1B1, APBB3, AQP7, ARF6, ATPAF2, BHLHE40, BPTF, BRCA2, BST2, BTF3, CD22, CDC25A, CDK10, CREB1, DAGLA, DMBT1, DYNC1LI2, FCGR1A, FCGR2B, FGFR1, FYB1, GATAD1, GSK3B, H4C3, HLA-J, HLX, HPGD, IFI16, IFIT3, IGHG1, IRF7, ISG15, ISG20, ITPR2, KMT2B, LTB4R, MACF1, MSI1, MT3, MTG1, MX2, NPIPB3, OAS1, PCDH1, PRDM2, PRKCI, PRPF40A, PTPN3, PTPRN, RAB31, RAB35, RHOQ, RNF115, SERPINB8, SLC16A7, SLC1A6, SLC4A7, SPRR2D, SPRY2, SYMPK, TAF15, TAGLN, TAP2, TGOLN2, TMSB4Y, TNF, TNPO1, TRIB1, UGCG, VEZF1, WT1-AS, ZNF148 (PMID 15498508)
- CTCF, ELF1, ELF2, ENO1, ERF, ID2, ID3, MGA, MNT, MXI1, RBMS1, RBMS1P1 (PMID 16054129)
- DES, F5, GCK, GDNF, KCNJ2, SCN4B, TNNI3, ZFPM2 (PMID 34742744)
- CHEK1, NUDT13, RINT1 (PMID 23724009)
- BCO1 (PMID 16186334)
- CDH1 (PMID 17034753)
- CDKN1B (PMID 21924320)
- GRN (PMID 16873554)
- HERC3 (PMID 33167477)

Tretinoin results in decreased expression of protein:
- A2M, AKT1, ALPP, CIAO1, CKB, CTNNB1, DMXL1, DUS2, H2BC20P, PDCL3, POLR2F, RAB2A, S100A4, SCO2, SPICE1, UBAP2L (PMID 30093655)
- CDH2, CHAT, DCX, FABP7, GFAP, MAP2, S100B, TH (PMID 36805303)
- ANXA1, ANXA5, GAPDH, NME2, NPM1, PKM, VIM (PMID 28886987)
- GLUD1, HNRNPAB, HNRNPH3, HSP27, NANS, PPIA, PSMA1 (PMID 17098229)
- CAPZA1, ENO1, PDXK, PGK1, RUVBL1 (PMID 17051635)
- CCL5, CSF3, IL1B, IL2, IL6 (PMID 17118196)
- G3BP2, MYOM1, PCK2, ZNF224, ZNF606 (PMID 15894607)
- CCNA2, CCNB1, CDK1, CDK2 (PMID 16517207)
- EEF1A2, MYC, TERT, WT1 (PMID 15770638)
- BIRC2, BIRC3, RELA (PMID 17701358)
- CBX1, CBX3, CBX5 (PMID 16569592)
- FBN2, FN1, TNC (PMID 24374174)
- GFI1, KDM1A, NDUFB6 (PMID 33167477)
- GTF2A1, GTF2A1L, GTF2A2 (PMID 16646664)
- GZMB, NCR1, NCR3 (PMID 17107666)
- ACTA2, PAX6 (PMID 34742744)
- ALDH1A1, ALDH3A1 (PMID 16614850)
- BHMT, CBS (PMID 19960509)
- BID, TNFRSF10A (PMID 16242776)
- CCNE1, RXRA (PMID 15194426)
- CTSL, MEF2D (PMID 15059897)
- E2F1, RB1 (PMID 12042460)
- IFNG, TNF (PMID 16292516)
- KRT14, KRT17 (PMID 15982314)
- MKI67, TP53 (PMID 16461808)
- MMP2, MMP9 (PMID 38251951)
- NAA10, NAA15 (PMID 16638120)
- PTPN11, ROCK1 (PMID 32417439)
- ALK (PMID 20576349)
- ANXA2 (PMID 16197459)
- BCL2 (PMID 10713328)
- BCL2L1 (PMID 14592536)
- BCL2L11 (PMID 19176369)
- BIRC5 (PMID 16135400)
- CCL2 (PMID 12431242)
- CCND1 (PMID 17387344)
- CEBPA (PMID 34058077)
- CYP1A1 (PMID 7697808)
- CYP4A11 (PMID 16712844)
- CYP4F11 (PMID 19812349)
- CYP7A1 (PMID 30709899)
- DHX15 (PMID 29163777)
- DPYSL2 (PMID 17229153)
- EGFR (PMID 15970678)
- ERBB2 (PMID 16752155)
- F3 (PMID 10400422)
- FAS (PMID 16510162)
- FASLG (PMID 16957513)
- FLG (PMID 25240866)
- GATA2 (PMID 18922099)
- HOXA9 (PMID 28961318)
- IL5RA (PMID 11884474)
- JUN (PMID 16959971)
- MAP2K1 (PMID 18098270)
- MBP (PMID 7579340)
- MET (PMID 9932610)
- MGAT5 (PMID 17031849)
- MPO (PMID 11133770)
- NES (PMID 34519134)
- PLAUR (PMID 19642359)
- PMAIP1 (PMID 21532991)
- POU5F1 (PMID 22906706)
- PRTN3 (PMID 26892147)
- PTGS2 (PMID 16699180)
- RARA (PMID 15171703)
- RARG (PMID 15375546)
- RPE65 (PMID 12910240)
- SELP (PMID 11775254)
- SKP2 (PMID 16618747)
- STAT1 (PMID 16007204)
- SUMO1 (PMID 24819975)
- TFRC (PMID 7909661)
- TGM1 (PMID 7505756)
- TNFRSF8 (PMID 12441127)
- VEGFA (PMID 16322068)

Tretinoin metabolite results in decreased expression of mRNA:
- AIP, CBX3, CDKN1C, CKB, COL17A1, COL6A1, CXCL1, CYP3A7, CYP4A11, DSC1, DUSP11, E2F1, EGFR, EIF4EBP2, FASTK, FGF1, GBA1, GDF2, GRB7, GSTM1, IL10RA, IL24, KRT5, KRT6A, KRT75, LAMA2, LAMA3, MFAP2, NEFL, ODC1, PTGS1, RHOA, RHOB, S100A1, SERPINB8, SERPINB9, SLC16A1, SOCS1, SPRR1B, SULT2A1, TGM1, UVRAG (PMID 15982314)

Tretinoin metabolite results in increased expression of mRNA:
- DUSP10, EMP1, FABP5, FAM3C, FASN, FLG, G6PD, GDF15, GLUL, HBEGF, IGF1, IGF2, IL1B, ITGA4, KRT1, KRT10, KRT14, KRT15, KRT17, KRT19, KRT7, LAMC3, LCN2, MMP10, NEDD9, PIR, PLAT, PTGS2, RPS13, S100A7, S100A8, S100A9, SERPINA3, SERPINB2, SOCS2, TACSTD2, TGFB1I1, THBS1, TMSB4X, VEGFC (PMID 15982314)
- CYP26A1, RARB (PMID 25492813)

Tretinoin results in increased activity of protein:
- FAS, TNF, TNFSF10 (PMID 15703382)
- RARB, RARG (PMID 25492813)
- ACHE (PMID 14599456)
- ALPL (PMID 10567916)
- CA2 (PMID 15970678)
- CASP3 (PMID 12431242)
- CASP9 (PMID 16568081)
- CDK4 (PMID 15695403)
- CEBPA (PMID 16226872)
- CREB1 (PMID 16280361)
- CYP3A4 (PMID 16632523)
- DIO3 (PMID 16935842)
- GPX2 (PMID 10498757)
- HSD17B1 (PMID 11245337)
- IRF1 (PMID 16636311)
- NR1H4 (PMID 17567710)
- NR1I2 (PMID 25455453)
- NR6A1 (PMID 16954206)
- RARA (PMID 16766008)
- RB1 (PMID 15194426)
- RXRA (PMID 21543282)
- SP1 (PMID 16757381)
- STS (PMID 16178010)
- TGM2 (PMID 2884032)
- THRB (PMID 31077750)
- TP53 (PMID 15674351)

Tretinoin results in increased phosphorylation of protein:
- MAP2K1, MAP2K2, RAF1 (PMID 19038232)
- AKT1, NOS3 (PMID 16043647)
- INA, NEFM (PMID 26498558)
- MAPK1, MAPK3 (PMID 16052510)
- PRKCA, PRKCB (PMID 19476501)
- SMAD2, SMAD3 (PMID 17098229)
- BCL2 (PMID 18098270)
- CDKN1B (PMID 16618747)
- CREB1 (PMID 16280361)
- GSK3B (PMID 25614230)
- JUN (PMID 14724571)
- LCP2 (PMID 16439309)
- MAPKAPK2 (PMID 30709899)
- NCOA3 (PMID 16456540)
- RB1 (PMID 16920920)
- RET (PMID 17431108)
- RXRA (PMID 15225641)
- TRIM16 (PMID 16636064)

Tretinoin affects the localization of protein:
- ADAM10, ADAM17, ADAM9, BACE1, PSEN1 (PMID 19476501)
- BTG2, PRMT1 (PMID 16782888)
- NFKB1, RELA (PMID 18280257)
- PML, SUMO1 (PMID 9834237)
- RARA, RXRA (PMID 16636311)
- CDKN1B (PMID 16618747)
- CEBPB (PMID 16608438)
- KDM1A (PMID 17310985)
- PAWR (PMID 12644474)
- PDCD4 (PMID 17259349)
- SERPINB1 (PMID 16569592)
- SLC5A5 (PMID 16439463)
- TFAP2A (PMID 17229153)
- TRIM16 (PMID 16636064)

Tretinoin results in increased secretion of protein:
- ANGPT2, HGF, VEGFA (PMID 17170094)
- AREG, IL6 (PMID 17763283)
- IL10, IL4 (PMID 16872382)
- INS, TGFA (PMID 16473924)
- APOA2 (PMID 8668150)
- CXCL16 (PMID 16142401)
- CXCL8 (PMID 17235257)
- GDNF (PMID 16849523)
- IL1B (PMID 26892147)
- LCN2 (PMID 16671099)
- TGFB1 (PMID 17098229)
- TGFB2 (PMID 15970678)

Tretinoin binds to protein:
- AMBP, LCN1, OBP2A, PTGDS, RBP4 (PMID 16461020)
- CRABP2, RARB, RXRB (PMID 15958702)
- RARA, RARG (PMID 1318502)
- RXRA, RXRG (PMID 23843199)
- ALB (PMID 16569428)
- RORB (PMID 31195007)
- THRB (PMID 31566444)

Tretinoin results in decreased activity of protein:
- CYP2C9, CYP2D6, CYP3A4 (PMID 18420780)
- ALDH1A1, ALDH3A1 (PMID 16614850)
- AKT1 (PMID 16456186)
- CCNH (PMID 15126328)
- DIO3 (PMID 16935842)
- HNF4A (PMID 30709899)
- IGF2 (PMID 16680587)
- KIT (PMID 21159206)
- MMP2 (PMID 24374174)
- NCOR1 (PMID 17312396)
- TERT (PMID 15770638)

Tretinoin results in increased expression of:
- ITGAL, ITGAM, VCAM1 (PMID 10025910)
- BAX, CASP3 (PMID 16909596)
- CDKN1A, CDKN1B (PMID 11519864)
- PGR, RARB (PMID 11029503)
- AQP9 (PMID 22940758)
- PXN (PMID 9081214)
- SMAD7 (PMID 24374174)

Tretinoin results in decreased phosphorylation of protein:
- MAPK1, MAPK3 (PMID 20576349)
- SMAD2, SMAD3 (PMID 24374174)
- AKT1 (PMID 17259349)
- BAD (PMID 16411021)
- JUN (PMID 16052510)
- PTK2 (PMID 38251951)
- RB1 (PMID 11519864)
- RXRA (PMID 15126328)

Tretinoin affects the expression of protein:
- ALOX15 (PMID 15996861)
- F3 (PMID 11798557)
- FOXA2 (PMID 31600526)
- ITGAM (PMID 21393419)
- MAP2 (PMID 35594436)
- MYC (PMID 16054129)
- SARNP (PMID 17098229)

Tretinoin results in increased acetylation of protein:
- DDX17, H3C1, HSP90AB1, NARS1, TMSB4X (PMID 28053092)
- H3-4, H4C16 (PMID 16613989)

Tretinoin results in increased cleavage of protein:
- BAX (PMID 16242776)
- CASP3 (PMID 15703382)
- CASP8 (PMID 16135400)
- DFFA (PMID 17960384)
- PARP1 (PMID 14519626)
- PTK2 (PMID 11369141)

Tretinoin results in decreased expression of:
- TGFB1, TGFB3, TGFBR2 (PMID 24374174)
- BCL2 (PMID 16909596)
- MYCN (PMID 17283129)

Tretinoin results in decreased secretion of protein:
- ALB (PMID 16608438)
- HGF (PMID 11223164)
- IFNG (PMID 16872382)
- VEGFA (PMID 16116481)

Tretinoin results in increased expression of protein alternative form:
- CEBPB (PMID 16608438)
- IL5RA (PMID 11306982)
- RARB (PMID 16287870)
- XBP1 (PMID 17031849)

Tretinoin results in increased expression of mRNA alternative form:
- MAPT (PMID 9131769)
- RARA (PMID 16140955)
- RARB (PMID 16832676)
- XBP1 (PMID 19960509)

Tretinoin results in decreased degradation of protein:
- CCNE1, CDK2 (PMID 20935519)
- NFKBIA (PMID 17107666)

Tretinoin analog results in decreased expression of mRNA:
- IVL, SPRR1B, TGM1 (PMID 1318502)

Tretinoin results in increased degradation of protein:
- NCOA3, RARA (PMID 16456540)
- NFKBIB (PMID 18280257)

Tretinoin results in decreased expression of protein modified form:
- PTPN11 (PMID 32417439)
- RPS6KB1 (PMID 20574048)
- SUMO1 (PMID 24819975)

Tretinoin affects the expression of:
- ARL6IP5, TP53 (PMID 16720286)

Tretinoin results in decreased expression of mRNA alternative form:
- CD44 (PMID 22391160)
- WT1 (PMID 15749674)

Tretinoin metabolite results in increased expression of protein:
- KRT19, KRT7 (PMID 15982314)

Tretinoin affects the phosphorylation of protein:
- MAPK1, MAPK3 (PMID 21487212)

Tretinoin results in increased cleavage of protein mutant form:
- PML, RARA (PMID 12130515)

Tretinoin results in increased degradation of protein mutant form:
- PML, RARA (PMID 15748426)

Tretinoin results in increased phosphorylation of protein mutant form:
- PML, RARA (PMID 19029980)

Tretinoin results in increased acetylation of promoter:
- ABCB1 (PMID 16223781)

Tretinoin results in increased N-linked glycosylation of protein:
- APLP1 (PMID 16150056)

Tretinoin results in increased secretion of protein modified form:
- APP (PMID 19476501)

Tretinoin results in increased ubiquitination of protein:
- CCND1 (PMID 11595732)

Tretinoin results in increased stability of protein:
- CDKN1B (PMID 11348869)

Tretinoin results in increased activity of protein alternative form:
- CEBPB (PMID 16608438)

Tretinoin results in decreased expression of protein alternative form:
- IL5RA (PMID 11306982)

Tretinoin results in decreased degradation of mRNA:
- MMP1 (PMID 15075337)

Tretinoin affects the expression of mRNA alternative form:
- PRKCD (PMID 17017122)

Tretinoin results in increased expression of protein modified form:
- PSEN1 (PMID 19476501)

Tretinoin results in decreased methylation of promoter:
- PTEN (PMID 21801466)

Tretinoin results in decreased ubiquitination of protein:
- RBL2 (PMID 16936753)

Tretinoin results in decreased localization of protein:
- SOX17 (PMID 24154490)

Tretinoin results in decreased susceptibility to protein:
- TNF (PMID 11470254)

Tretinoin results in increased expression of protein polymorphism:
- VEGFA (PMID 16385345)

Interactions in context:
- romidepsin promotes the reaction [Tretinoin results in increased expression of ABCB1 mRNA] (PMID 16223781)
- [Tretinoin co-treated with Phenylbutyrates co-treated with 1-hydroxy-2-oxo-3,3-bis(2-aminoethyl)-1-triazene] results in increased expression of ABCB1 protein (PMID 23284745)
- [[Tretinoin co-treated with romidepsin] results in increased expression of ABCB1 mRNA] which results in decreased susceptibility to Doxorubicin (PMID 16223781)
- [Tretinoin co-treated with romidepsin] results in increased expression of ABCB1 protein (PMID 16223781)
- Tretinoin promotes the reaction [romidepsin results in increased acetylation of ABCB1 promoter] (PMID 16223781)
- valspodar inhibits the reaction [[[Tretinoin co-treated with romidepsin] results in increased expression of ABCB1 mRNA] which results in decreased susceptibility to Doxorubicin] (PMID 16223781)
- Thiophenes analog promotes the reaction [Tretinoin results in decreased expression of ABCE1 mRNA] (PMID 16140955)
- Am 580 promotes the reaction [Tretinoin results in increased expression of ABCG2 mRNA] (PMID 20562004)
- CD 2608 promotes the reaction [Tretinoin results in increased expression of ABCG2 mRNA] (PMID 20562004)
- [Tretinoin co-treated with Arsenic Trioxide] results in increased expression of ABL1 mRNA (PMID 15894607)
- [Arsenic Trioxide co-treated with Tretinoin] results in increased expression of ACACB mRNA (PMID 38179723)
- [sodium arsenite co-treated with Tretinoin] results in decreased expression of ACSL4 protein (PMID 39571964)
- [Tretinoin co-treated with Phenylbutyrates co-treated with 1-hydroxy-2-oxo-3,3-bis(2-aminoethyl)-1-triazene] results in increased expression of ACTA2 protein (PMID 23284745)
- Tretinoin inhibits the reaction [TGFB1 results in increased expression of ACTA2 protein] (PMID 21274875)
- [sodium arsenite co-treated with Tretinoin] results in increased expression of ACTB protein (PMID 39571964)
- [sodium arsenite co-treated with Tretinoin] results in increased expression of ACTG1 protein (PMID 39571964)
- [sodium arsenite co-treated with Tretinoin] results in increased expression of ACTG2 protein (PMID 39571964)
- [Tretinoin co-treated with Arsenic Trioxide] results in increased expression of ACTG2 mRNA (PMID 15894607)
- [Tretinoin co-treated with Arsenic Trioxide] results in increased expression of ACTR3 protein (PMID 15894607)
- [sodium arsenite co-treated with Tretinoin] results in decreased expression of ACYP1 protein (PMID 39571964)
- [Tretinoin co-treated with Arsenic Trioxide] results in decreased expression of ADAMTS4 mRNA (PMID 15894607)
- [sodium arsenite co-treated with Tretinoin] results in decreased expression of ADD3 protein (PMID 39571964)
- ADH1B protein results in increased metabolism of Tretinoin (PMID 17279314)
- [sodium arsenite co-treated with Tretinoin] results in decreased expression of ADPRHL2 protein (PMID 39571964)
- [Tretinoin co-treated with Arsenic Trioxide] results in decreased expression of AFDN mRNA (PMID 15894607)
- [sodium arsenite co-treated with Tretinoin] results in increased expression of AFG3L2 protein (PMID 39571964)
- AHR protein promotes the reaction [Tretinoin promotes the reaction [Tetrachlorodibenzodioxin results in increased expression of MMP1 mRNA]] (PMID 15075337)
- [Tetrachlorodibenzodioxin co-treated with Tretinoin] results in decreased expression of AHR mRNA (PMID 15075337)
- [Tretinoin co-treated with Paclitaxel] affects the localization of AIFM1 protein (PMID 17701358)
- [Tretinoin co-treated with Paclitaxel] results in increased expression of AIFM1 protein (PMID 17701358)
- [Tretinoin co-treated with Arsenic Trioxide] results in decreased expression of AKAP9 protein (PMID 15894607)
- Tretinoin binds to and results in decreased activity of AKR1C3 protein (PMID 32588086)
- Tretinoin inhibits the reaction [AKR1C3 protein results in increased metabolism of Daunorubicin] (PMID 32588086)
- Tretinoin inhibits the reaction [[AKR1C3 protein results in increased metabolism of Daunorubicin] which results in increased abundance of daunorubicinol] (PMID 32588086)
- [Tretinoin results in decreased activity of AKR1C3 protein] which results in increased susceptibility to Daunorubicin (PMID 32588086)
- 2-(4-morpholinyl)-8-phenyl-4H-1-benzopyran-4-one inhibits the reaction [Tretinoin results in increased phosphorylation of AKT1 protein] (PMID 19176369)
- AKT1 protein inhibits the reaction [Tretinoin results in increased expression of RARB mRNA] (PMID 16417524)
- AKT1 protein promotes the reaction [Tretinoin results in increased expression of ITGAM protein] (PMID 16617325)
- AKT1 protein results in decreased susceptibility to Tretinoin (PMID 12556562)
- Arsenic Trioxide promotes the reaction [Tretinoin results in decreased expression of AKT1 protein] (PMID 30093655)
- dihydrolipoic acid inhibits the reaction [[Tretinoin co-treated with BDNF protein co-treated with Aluminum Hydroxide] results in decreased expression of AKT1 protein] (PMID 37409350)
- dihydrolipoic acid inhibits the reaction [[Tretinoin co-treated with BDNF protein] results in decreased expression of AKT1 protein] (PMID 37409350)
- geldanamycin inhibits the reaction [Tretinoin results in increased phosphorylation of AKT1 protein] (PMID 17293044)
- nickel chloride promotes the reaction [Tretinoin results in increased phosphorylation of AKT1 protein] (PMID 25614230)
- PI103 inhibits the reaction [Tretinoin results in increased phosphorylation of AKT1 protein] (PMID 19176369)
- Sirolimus inhibits the reaction [Tretinoin results in increased phosphorylation of AKT1 protein] (PMID 19176369)
- [Tretinoin co-treated with BDNF protein co-treated with Aluminum Hydroxide] results in decreased expression of AKT1 protein (PMID 37409350)
- [Tretinoin co-treated with BDNF protein] results in decreased expression of AKT1 protein (PMID 37409350)
- Tretinoin inhibits the reaction [Genistein results in decreased phosphorylation of AKT1 protein] (PMID 19038232)
- Tretinoin promotes the reaction [Arsenic Trioxide results in decreased expression of AKT1 protein] (PMID 30093655)
- Tretinoin results in increased phosphorylation of and results in increased activity of AKT1 protein (PMID 16617325)
- [Tretinoin co-treated with Arsenic Trioxide] results in increased expression of ALAS1 mRNA (PMID 15894607)
- Tretinoin inhibits the reaction [CEBPA protein binds to ALB promoter] (PMID 16608438)
- [sodium arsenite co-treated with Tretinoin] results in increased expression of ALCAM protein (PMID 39571964)
